Curated chemical-gene interactions, Comparative Toxicogenomics Database
Organism: Danio rerio

The compound results in increased expression of mRNA:
- casp3a, caspb, crhb, cxcl18b, cyp17a1, dio1, esr1, esr2b, nr3c1, sod2, thraa (PMID 34979316)
- cacna1c, cacna1sb, rheb, rictora, ryr1b, ryr2a, ryr3 (PMID 29727771)
- cxcl8a, il6, ptgs2b, tnfa, vegfaa (PMID 31734314)
- casp9 (PMID 30553213)

The compound results in decreased expression of mRNA:
- ccnd1, ccne1, cdk2, cdk6, flt1, flt4, kdr (PMID 31734314)
- rptor (PMID 29727771)
- tp53 (PMID 34979316)

The compound affects the expression of mRNA:
- atp2a2a, cacna1sa, eif4ebp1, mtor (PMID 29727771)
- cxcl8a (PMID 34979316)

The compound results in increased activity of protein:
- casp3a, casp9 (PMID 34979316)

The compound results in decreased activity of protein:
- cat (PMID 34979316)

The compound affects the activity of protein:
- sod1 (PMID 34979316)

Interactions in context:
- the compound affects the reaction [tebuconazole results in decreased expression of CASP3A mRNA] (PMID 34979316)
- the compound promotes the reaction [tebuconazole results in increased expression of CASPB mRNA] (PMID 34979316)
- [tebuconazole co-treated with the compound] results in decreased activity of CAT protein (PMID 34979316)
- tebuconazole inhibits the reaction [the compound results in increased expression of CRHB mRNA] (PMID 34979316)
- the compound inhibits the reaction [tebuconazole results in decreased expression of CXCL18B mRNA] (PMID 34979316)
- [tebuconazole co-treated with the compound] results in increased expression of CYP17A1 mRNA (PMID 34979316)
- the compound affects the reaction [tebuconazole results in increased expression of CYP19A1A mRNA] (PMID 34979316)
- the compound affects the reaction [tebuconazole results in decreased expression of DIO1 mRNA] (PMID 34979316)
- the compound binds to and results in increased activity of ESR1 protein (PMID 33049310)
- the compound promotes the reaction [tebuconazole results in increased expression of ESR1 mRNA] (PMID 34979316)
- tebuconazole promotes the reaction [the compound results in increased expression of ESR1 mRNA] (PMID 34979316)
- the compound binds to and results in increased activity of ESR2A protein (PMID 33049310)
- the compound binds to and results in increased activity of ESR2B protein (PMID 33049310)
- [tebuconazole co-treated with the compound] results in increased expression of ESR2B mRNA (PMID 34979316)
- [tebuconazole co-treated with the compound] results in increased expression of NR3C1 mRNA (PMID 34979316)
- the compound affects the reaction [tebuconazole affects the activity of SOD1 protein] (PMID 34979316)
- tebuconazole affects the reaction [the compound affects the activity of SOD1 protein] (PMID 34979316)
- [tebuconazole co-treated with the compound] results in decreased expression of SOD1 mRNA (PMID 34979316)
- the compound affects the reaction [tebuconazole results in increased expression of SOD2 mRNA] (PMID 34979316)
- tebuconazole affects the reaction [the compound results in increased expression of SOD2 mRNA] (PMID 34979316)
- the compound affects the reaction [tebuconazole results in increased expression of THRAA mRNA] (PMID 34979316)
- tebuconazole promotes the reaction [the compound results in increased expression of THRAA mRNA] (PMID 34979316)
- [tebuconazole co-treated with the compound] results in increased expression of TSHBA mRNA (PMID 34979316)

Effects on cell and tissue processes:
- the compound results in increased apoptotic process, in Embryo, Nonmammalian (PMID 31734314)
- the compound results in decreased blood vessel development, in Embryo, Nonmammalian, Blood Vessels (PMID 31734314)
- the compound results in decreased carboxylesterase activity, in Embryo, Nonmammalian (PMID 34979316)
- the compound results in increased carboxylic ester hydrolase activity, in Embryo, Nonmammalian (PMID 30553213)
- the compound affects detection of oxidative stress, in Embryo, Nonmammalian (PMID 34979316)
- [the compound affects detection of oxidative stress] which results in decreased abundance of Malondialdehyde, in Embryo, Nonmammalian (PMID 34979316)
- [the compound affects detection of oxidative stress] which results in increased abundance of Reactive Oxygen Species, in Embryo, Nonmammalian (PMID 34979316)
- the compound affects the reaction [[tebuconazole affects detection of oxidative stress] which results in decreased abundance of Malondialdehyde], in Embryo, Nonmammalian (PMID 34979316)
- the compound affects the reaction [[tebuconazole affects detection of oxidative stress] which results in increased abundance of Reactive Oxygen Species], in Embryo, Nonmammalian (PMID 34979316)
- tebuconazole affects the reaction [[the compound affects detection of oxidative stress] which results in decreased abundance of Malondialdehyde], in Embryo, Nonmammalian (PMID 34979316)
- the compound affects embryo development, in Embryo, Nonmammalian, Eye (PMID 31734314)
- the compound affects embryo development, in Embryo, Nonmammalian, Heart (PMID 31734314)
- the compound affects embryo development, in Embryo, Nonmammalian, Liver (PMID 31734314)
- the compound affects eye development, in Embryo, Nonmammalian, Eye (PMID 31734314)
- the compound affects the reaction [tebuconazole results in increased glutathione transferase activity], in Embryo, Nonmammalian (PMID 34979316)
- the compound results in increased glutathione transferase activity, in Embryo, Nonmammalian (PMID 34979316)
- tebuconazole affects the reaction [the compound results in increased glutathione transferase activity], in Embryo, Nonmammalian (PMID 34979316)
- the compound results in decreased hatching, in Embryo, Nonmammalian (PMID 31734314)
- the compound results in decreased heart contraction, in Embryo, Nonmammalian (PMID 31734314)
- the compound affects heart development, in Embryo, Nonmammalian, Heart (PMID 31734314)
- the compound affects liver development, in Embryo, Nonmammalian, Liver (PMID 31734314)
- the compound results in increased necrotic cell death, in Embryo, Nonmammalian (PMID 31734314)
- the compound affects the reaction [tebuconazole results in increased peroxidase activity], in Embryo, Nonmammalian (PMID 34979316)
- the compound results in increased peroxidase activity, in Embryo, Nonmammalian (PMID 34979316)
- tebuconazole affects the reaction [the compound results in increased peroxidase activity], in Embryo, Nonmammalian (PMID 34979316)
- the compound affects reactive oxygen species metabolic process, in Embryo, Nonmammalian, Liver (PMID 31734314)
- the compound affects reactive oxygen species metabolic process, in Embryo, Nonmammalian, Intestines (PMID 31734314)
- the compound affects reactive oxygen species metabolic process, in Embryo, Nonmammalian (PMID 30553213)
- [the compound affects reactive oxygen species metabolic process] which results in increased abundance of Reactive Oxygen Species, in Embryo, Nonmammalian, Liver (PMID 31734314)
- [the compound affects reactive oxygen species metabolic process] which results in increased abundance of Reactive Oxygen Species, in Embryo, Nonmammalian, Intestines (PMID 31734314)
- [the compound affects reactive oxygen species metabolic process] which results in increased abundance of Reactive Oxygen Species, in Embryo, Nonmammalian (PMID 30553213)
- the compound results in increased response to chemical, in Embryo, Nonmammalian (PMID 34979316)
- [the compound results in increased response to chemical] which results in increased susceptibility to tebuconazole, in Embryo, Nonmammalian (PMID 34979316)
- [tebuconazole results in increased response to chemical] which results in increased susceptibility to the compound, in Embryo, Nonmammalian (PMID 34979316)
- the compound results in increased superoxide dismutase activity, in Embryo, Nonmammalian (PMID 34979316)
- the compound affects swimming behavior, in Embryo, Nonmammalian (PMID 30553213)
- the compound affects thyroid hormone metabolic process, in Embryo, Nonmammalian (PMID 34979316)
- [the compound affects thyroid hormone metabolic process] which affects the abundance of Thyroxine, in Embryo, Nonmammalian (PMID 34979316)
- [the compound affects thyroid hormone metabolic process] which results in increased abundance of Triiodothyronine, in Embryo, Nonmammalian (PMID 34979316)

Compound: bifenthrin (MeSH C099952)
